Pathway figure: Can1 and Mup1 endocytic pathways triggered by distinct signals
Paper: Endocytosis of nutrient transporters in fungi: The ART of connecting signaling and trafficking. Cláudia Barata-Antunes, et al. Comput Struct Biotechnol J. 2021;19:1713-1737. PMC8050425, F5
Possible Homo sapiens genes, matched automatically to the figure's text: MCC, LSP1, NPR1

Caption: Schematic representation of Can1 and Mup1 endocytic pathways triggered by distinct signals. (A) Substrate-dependent downregulation of Can1 and Mup1. Under substrate starvation conditions (absence of arginine for Can1 and absence of methionine for Mup1), both Can1 and Mup1 preferentially localize at MCCs, presumably more populated in an OF conformation. Inside these domains, Can1 and Mup1 are protected from ubiquitylation machinery , , . Low arginine/methionine concentrations maintain the inactive state of TORC1, stimulating Npr1 kinase, which, in turn, will phosphorylate Lbd19, leading to its inhibition , , . If arginine/methionine is added, these AAs stimulate the TORC1/Npr1 pathway, which, in turn, leads to the formation of Ldb19/Art1-Rsp5 complexes. In parallel, the transport cycles of these AAs induce a transient shift of the transporters conformation, resulting in the diffusion of the transporter away from MCCs , , . The IF conformation of these transporters exposes the N-terminal binding sites (degron) for Ldb19 adaptor, leading ultimately to Can1 and Mup1 ubiquitylation and subsequent degradation in the vacuole , . (B) Starvation-induced downregulation of Can1 and Mup1. Under AAs or N starvation conditions, the GAAC pathway upregulates the ECM21/ART2 gene by the action of Gcn4 transcriptional regulator, which causes an increase in Ecm21 protein levels and allows the subsequent formation of Ecm21-Rsp5 complexes. Ecm21-Rsp5 will then ubiquitylate Can1 and Mup1 transporters, inducing their endocytosis and degradation via the MVB pathway. Gcn4 also induces transcription of genes involved in de novo biosynthesis of AAs in order to keep AA homeostasis. Under rich growth conditions, ECM21 transcription is strongly inhibited, which results in a decrease in the formation of Ecm21-Rsp5 complexes. Moreover, DUBs also appear to play a role in modulating Ecm21 activity, as already described for other transporters. PM, plasma membrane; OF, outward-facing; IF, inward-facing; MCC, membrane compartment containing the arginine permease Can1; Ub, ubiquitylation; P, phosphorylation; SL, sphingolipid; H+, proton; DUBs, deubiquitinating enzymes. Dashed lines represent predicted regulation; signals (+) and (−) represent activation and inhibition, respectively; upward- and downward-facing triangles represent increase and decrease of substrate, respectively.
